Target: FSTL4
Organism: Homo sapiens
Identifier: Q6MZW2
Protein name: Follistatin-related protein 4

Regulation collected from pathway and interaction resources:
- AR (Androgen receptor) regulates transcription of FSTL4 [HTRIdb; PMID 20610535]
- HIF1A (Hypoxia-inducible factor 1-alpha) regulates transcription of FSTL4 [HTRIdb; PMID 19828020]

Intercellular roles and location: ecm, intracellular, secreted